Target: SLC22A5
Organism: Homo sapiens
Identifier: O76082
Protein name: Organic cation/carnitine transporter 2

Regulation collected from pathway and interaction resources:
1. PPARA (Peroxisome proliferator-activated receptor alpha) induces transcription of SLC22A5 [ExTRI, GEREDB, NTNU.Curated, TFactS; PMID 18296741, 18309235, 18520060, 18620058, 19819229, 20558736, 22285688]
2. AR (Androgen receptor) regulates transcription of SLC22A5 [HTRIdb; PMID 20610535]
3. PPARG (Peroxisome proliferator-activated receptor gamma) induces transcription of SLC22A5 [ExTRI, GEREDB, NTNU.Curated; PMID 20558736]
4. Small molecules without a cited paper, each acts on SLC22A5: 5329102 [CancerDrugsDB]
5. Binding partners, no direction known: PDZK1 [HINT, HPRD; PMID 15523054, 15553237, 33961781]

Intercellular roles and location: cell surface, extracellular, intracellular, plasma membrane, receptor, transmembrane, transporter